CIRBP: innate immunity interactions
Curated in InnateDB. Organism: Homo sapiens.

- BMI1 interacts with CIRBP (physical association). coimmunoprecipitation, epithelial cell, prostate gland, PMID 24457600; affinity chromatography technology, PMID 24457600
- CIRBP interacts with AGER (physical association). surface plasmon resonance array, PMID 24097189
- CIRBP interacts with LY96 (physical association). surface plasmon resonance array, PMID 24097189
- CIRBP interacts with TLR2 (physical association). surface plasmon resonance array, PMID 24097189
- CIRBP interacts with TLR4 (physical association). surface plasmon resonance array, PMID 24097189
- Complex of 3 interactors (physical association). surface plasmon resonance array, PMID 24097189
- RNF2 interacts with CIRBP (physical association). coimmunoprecipitation, epithelial cell, prostate gland, PMID 24457600; affinity chromatography technology, PMID 24457600